BTN3A1: pathway-derived functional interactions
Reactome functional interaction network. Organism: Homo sapiens.

BTN3A1 is functionally linked, without direction, to [same complex, shared input] PPL.